diphthamide biosynthesis I (archaea)

Source: MetaCyc pathway diagram

Processes:
1. an L-histidine-[translation elongation factor 2] + SAM => S-methyl-5'-thioadenosine + H+ + a 2-[(3S)-3-amino-3-carboxypropyl]-L-histidine-[translation elongation factor 2]
   catalysed by: 2-(3-amino-3-carboxypropyl)histidine synthase (YIL103W, YKL191W, YBL071W-A); PH1105
2. a 2-[(3S)-3-amino-3-carboxypropyl]-L-histidine-[translation elongation factor 2] + 3 SAM => a diphthine-[translation elongation factor 2] + 3 SAH + 3 H+
   catalysed by: DphB
3. a diphthine-[translation elongation factor 2] + ammonium + ATP => diphosphate + a diphthamide-[translation elongation factor 2] + AMP + H+
   catalysed by: YLR143W

Identifier: PWY-6482
